huwentoxin IV, Selenocosmia huwena
Rattus norvegicus, Comparative Toxicogenomics Database, MeSH C470632

Huwentoxin IV, Selenocosmia huwena results in decreased activity of protein:
- Scn2a (PMID 22972919)

Interactions in context:
- APETx1, Anthopleura elegantissima promotes the reaction [huwentoxin IV, Selenocosmia huwena results in decreased activity of SCN2A protein] (PMID 22972919)
- APETx2 protein, Anthopleura elegantissima promotes the reaction [huwentoxin IV, Selenocosmia huwena results in decreased activity of SCN2A protein] (PMID 22972919)
